Organism: Chlamydia abortus (strain DSM 27085 / S26/3) (Chlamydophila abortus)

Member: 2-dehydro-3-deoxyphosphooctonate aldolase, gene kdsA (CAB021), UniProt Q5L789, EC 2.5.1.55
  D-arabinose 5-phosphate + phosphoenolpyruvate + H2O = 3-deoxy-alpha-D-manno-2-octulosonate-8-phosphate + phosphate [RHEA:14053]
  Location: Cytoplasm
  Evidence for the pathway: by sequence model
Member: 3-deoxy-manno-octulosonate cytidylyltransferase, gene kdsB (CAB569), UniProt Q5L5S2, EC 2.7.7.38
  3-deoxy-alpha-D-manno-oct-2-ulosonate + CTP = CMP-3-deoxy-beta-D-manno-octulosonate + diphosphate [RHEA:23448]
  Location: Cytoplasm
  Evidence for the pathway: by sequence model

Pathway: lipopolysaccharide biosynthesis (bacterial outer membrane biogenesis) in Chlamydia abortus (strain DSM 27085 / S26/3) (Chlamydophila abortus).
